Cis-Delta5-dodecenoyl-ACPs (cpd26726) in ModelSEED biochemistry

formula C23H39N2O8PRS, charge -2; SMILES *[NH2+][C@@H](COP(=O)([O-])OCC(C)(C)[C@@H](O)C(=O)NCCC(=O)NCCSC(=O)CCC/C=C\CCCCCC)C(*)=O

Synonyms: a (5Z)-dodec-5-enoyl-[acp]; a cis-delta5-dodecenoyl-[acp]

MetaCyc Cis-Delta5-dodecenoyl-ACPs; BiGG cddec5eACP

Formed in:
- NADPH + Trans-D3-cis-D5-dodecenoyl-ACPs <=> NADP + H+ + Cis-Delta5-dodecenoyl-ACPs (rxn26008, EC 1.3.1.10)
Consumed in:
- 2 H+ + Malonyl-acyl-carrierprotein- + Cis-Delta5-dodecenoyl-ACPs <=> CO2 + ACP + 3-oxo-cis-D7-tetradecenoyl-ACPs (rxn21008, EC 2.3.1.41)
- NAD + H+ + Cis-Delta5-dodecenoyl-ACPs <=> NADH + Trans-D3-cis-D5-dodecenoyl-ACPs (rxn46627)